MNXR185883: (+)-menthofuran synthase

Reaction: (R)-pulegone (MNXM727904) + Reduced flavin (MNXM728242) + O2 (MNXM735438) = Flavin (MNXM729101) + (R)-menthofuran (MNXM733721) + 2 H2O (WATER)
Not balanced or not checked.
EC numbers: 1.14.14.143 ((+)-menthofuran synthase)

The same reaction in each source database:
- ModelSEED rxn44698: O2 + Pulegone + Reduced flavin = 2 H2O + H+ + Flavin + (+)-Menthofuran
